Relations of Homo sapiens OLAH in Comparative Toxicogenomics Database, through Pathway Commons
Gene-to-gene relations here were derived automatically, often by joining two papers through a shared chemical. They need not mean that one gene acts on the other.

OLAH is affected by 2,3,7,8-tetrachlorodibenzodioxine [PMID 21998131]; Arsenic [PMID 25304211]; CGP 52608 [PMID 28238834]; Copper [PMID 20971185]; Vincristine [PMID 23649840]; Vitamin E [PMID 19244175]; all-trans-retinoic acid [PMID 23830798]; benzo[a]pyrene [PMID 27901495]; bis(2-ethylhexyl) phthalate [PMID 31163220]; bisphenol A [PMID 25181051, 27685785]; cadmium atom [PMID 21120746, 29741670]; calcitriol [PMID 21592394]; cisplatin [PMID 27392435]; cyclosporin A [PMID 20106945, 25562108, 27989131]; ethyl methanesulfonate [PMID 23649840]; hydroquinone [PMID 31256213]; isotretinoin [PMID 20436886]; methyl methanesulfonate [PMID 23649840]; silicon dioxide [PMID 25351596]; testosterone [PMID 21592394]; tungsten molecular entity [PMID 28666766]; valproic acid [PMID 29154799, 29501571].
OLAH is in a complex with RORA.